Organism: Brucella ovis (strain ATCC 25840 / 63/290 / NCTC 10512)

Sub-pathway: heme A from heme O
Step 1 of 1: Heme A synthase, gene ctaA (BOV_0782), UniProt A5VPX0, EC 1.17.99.9
  Fe(II)-heme o + 2 A + H2O => Fe(II)-heme a + 2 AH2 [RHEA:63388]
  Cofactors: heme b
  Location: Cell membrane; Multi-pass membrane protein
  Function: Catalyzes the conversion of heme O to heme A by two successive hydroxylations of the methyl group at C8. The first hydroxylation forms heme I, the second hydroxylation results in an unstable dihydroxymethyl group, which spontaneously dehydrates, resulting in the formyl group of heme A.
  Evidence for the pathway: by sequence model

Pathway: heme A biosynthesis (porphyrin-containing compound metabolism) in Brucella ovis (strain ATCC 25840 / 63/290 / NCTC 10512).
